Curated chemical-gene interactions, Comparative Toxicogenomics Database
Organism: Chironomus riparius

The compound results in increased expression of mRNA:
- ATM, EIP93F, GSTT1, HSP23, HSP70 (PMID 32889307)

Interactions in context:
- [bisphenol A co-treated with the compound] results in increased expression of ABCB6 mRNA (PMID 32889307)
- [bisphenol A co-treated with padimate-O co-treated with the compound] results in increased expression of ABCB6 mRNA (PMID 32889307)
- [bisphenol A co-treated with the compound] results in increased expression of ATM mRNA (PMID 32889307)
- [bisphenol A co-treated with the compound] results in increased expression of CYP12A2 mRNA (PMID 32889307)
- [bisphenol A co-treated with padimate-O co-treated with the compound] results in increased expression of CYP12A2 mRNA (PMID 32889307)
- [bisphenol A co-treated with padimate-O co-treated with the compound] results in decreased expression of CYP18A1 mRNA (PMID 32889307)
- [the compound co-treated with padimate-O] results in decreased expression of CYP18A1 mRNA (PMID 32889307)
- [bisphenol A co-treated with the compound] results in decreased expression of CYP9F2 mRNA (PMID 32889307)
- [bisphenol A co-treated with the compound] results in decreased expression of DEF mRNA (PMID 32889307)
- [bisphenol A co-treated with padimate-O co-treated with the compound] results in increased expression of DIS mRNA (PMID 32889307)
- [bisphenol A co-treated with the compound] results in increased expression of DRONC mRNA (PMID 32889307)
- [bisphenol A co-treated with padimate-O co-treated with the compound] results in increased expression of DRONC mRNA (PMID 32889307)
- [the compound co-treated with padimate-O] results in increased expression of DRONC mRNA (PMID 32889307)
- [bisphenol A co-treated with the compound] results in increased expression of ECR mRNA (PMID 32889307)
- [bisphenol A co-treated with padimate-O co-treated with the compound] results in increased expression of ECR mRNA (PMID 32889307)
- [bisphenol A co-treated with the compound] results in increased expression of EIP93F mRNA (PMID 32889307)
- [bisphenol A co-treated with the compound] results in increased expression of GSTE1 mRNA (PMID 32889307)
- [bisphenol A co-treated with padimate-O co-treated with the compound] results in increased expression of GSTE1 mRNA (PMID 32889307)
- [the compound co-treated with padimate-O] results in decreased expression of GSTO1 mRNA (PMID 32889307)
- [bisphenol A co-treated with padimate-O co-treated with the compound] results in increased expression of GSTT1 mRNA (PMID 32889307)
- [the compound co-treated with padimate-O] results in increased expression of GSTT1 mRNA (PMID 32889307)
- [bisphenol A co-treated with the compound] results in increased expression of HSP10 mRNA (PMID 32889307)
- [bisphenol A co-treated with padimate-O co-treated with the compound] results in increased expression of HSP10 mRNA (PMID 32889307)
- [bisphenol A co-treated with the compound] results in decreased expression of HSP17 mRNA (PMID 32889307)
- [bisphenol A co-treated with padimate-O co-treated with the compound] results in decreased expression of HSP17 mRNA (PMID 32889307)
- [bisphenol A co-treated with the compound] results in increased expression of HSP22 mRNA (PMID 32889307)
- [bisphenol A co-treated with padimate-O co-treated with the compound] results in increased expression of HSP22 mRNA (PMID 32889307)
- [bisphenol A co-treated with padimate-O co-treated with the compound] results in increased expression of HSP27 mRNA (PMID 32889307)
- [the compound co-treated with padimate-O] results in increased expression of HSP27 mRNA (PMID 32889307)
- [the compound co-treated with padimate-O] results in decreased expression of HSP40 mRNA (PMID 32889307)
- [bisphenol A co-treated with the compound] affects the expression of HSP70 mRNA (PMID 32889307)
- [bisphenol A co-treated with padimate-O co-treated with the compound] affects the expression of HSP70 mRNA (PMID 32889307)
- [bisphenol A co-treated with the compound] results in decreased expression of INR mRNA (PMID 32889307)
- [the compound co-treated with padimate-O] results in decreased expression of INR mRNA (PMID 32889307)
- [bisphenol A co-treated with the compound] affects the expression of JHAMT mRNA (PMID 32889307)
- [bisphenol A co-treated with padimate-O co-treated with the compound] affects the expression of JHAMT mRNA (PMID 32889307)
- [the compound co-treated with padimate-O] affects the expression of JHAMT mRNA (PMID 32889307)
- [bisphenol A co-treated with the compound] results in decreased expression of KR-H1 mRNA (PMID 32889307)
- [bisphenol A co-treated with padimate-O co-treated with the compound] results in decreased expression of KR-H1 mRNA (PMID 32889307)
- [bisphenol A co-treated with padimate-O co-treated with the compound] results in decreased expression of MET mRNA (PMID 32889307)
- [bisphenol A co-treated with padimate-O co-treated with the compound] results in increased expression of NLK mRNA (PMID 32889307)
- [bisphenol A co-treated with padimate-O co-treated with the compound] results in increased expression of XRCC1 mRNA (PMID 32889307)

Compound: octocrylene (MeSH C088673)
